4-cresylglucuronide
Homo sapiens, Comparative Toxicogenomics Database, MeSH C485699

Interactions in context:
- 4-cresylglucuronide promotes the reaction [ABCC3 protein results in increased uptake of Taurocholic Acid] (PMID 30639138)

Effects on cell and tissue processes:
- 4-cresylglucuronide results in decreased ATP biosynthetic process, in Hepatocytes, Cells, Cultured (PMID 30639138)
- 4-cresylglucuronide results in decreased cell growth, in Hepatocytes, Cells, Cultured (PMID 30639138)
- 4-cresylglucuronide affects regulation of mitochondrial membrane potential, in Hepatocytes, Cells, Cultured (PMID 30639138)
